ITGA9-ITGB1-ADAM15 complex
Homo sapiens, CORUM

Alpha9-beta 1-ADAM interactions may have a broad significance in many biological and pathological processes such as fertilization, development, and tissue remodeling.

Synonyms: integrin complex
Functions: protein binding; cell-cell adhesion
Purification: affinity chromatography technology
Reference: PMID 11882657

Subunits (3):
- ADAM15 (ADAM metallopeptidase domain 15): Disintegrin and metalloproteinase domain-containing protein 15
- ITGA9 (integrin subunit alpha 9): Integrin alpha-9
- ITGB1 (integrin subunit beta 1): Integrin beta-1
